The current working model
Regulatory Subunit I-controlled Protein Kinase A Activity Is Required for Apical Bile Canalicular Lumen Development in Hepatocytes. Kacper A. Wojtal, et al. J Biol Chem. 2009 Jul 31;284(31):20773-20780. PMC2742841, F6

Schematic of the current working model. Elevated levels of cAMP stimulate both PKA type I and type II, but only PKA type I is required to stimulate apical bile canalicular lumen development. Previous work has demonstrated that OSM signaling but not cAMP stimulates the phosphorylation and activation of p42/44 MAPK and targets the regulatory subunit IIα (RIIα) to associate with centrosomes in a manner that does not require catalytic activity of PKA (). OSM-MAPK signaling does not activate adenylyl cyclase or PKA type I or type II to stimulate apical lumen development. However, OSM does require the dissociation and base levels of the activity of PKA type I, which feeds in the OSM signaling pathway downstream of OSM-stimulated p42/44 MAPK phosphorylation. BL, basolateral; AC, adenylyl cyclase; GSα, G protein Sα; the asterisk indicates activated PKA type.
